# glycerone kinase
EC 2.7.1.29
Class: Transferases > Transferring phosphorus-containing groups > Phosphotransferases with an alcohol group as acceptor
Systematic name: ATP:glycerone phosphotransferase
Also called: dihydroxyacetone kinase; acetol kinase; acetol kinase (phosphorylating)

[Reaction]
- ATP + glycerone = ADP + glycerone phosphate

[Reactions in KEGG]
- ATP + Glycerone <=> ADP + Glycerone phosphate (R01011)

[Substrates]
- ATP; glycerone

[Products]
- ADP; glycerone phosphate

[Pathways]
- Glycerolipid metabolism (map00561)
- Methane metabolism (map00680)
- Metabolic pathways (map01100)
- Microbial metabolism in diverse environments (map01120)

[Orthologs]
- triose/dihydroxyacetone kinase / FAD-AMP lyase (cyclizing) (DAK, TKFC, K00863): human TKFC; budding yeast DAK2, DAK1; Arabidopsis AT1G48430
- glycerone kinase (dhaK, K28825)

[History]
- EC 2.7.1.29 created 1961

[References]
- Sellinger OZ and Miller ON. Phosphorylation of acetol by homogenates of rat liver. Fed Proc 16:245-246 (1957)
